A glycan

Properties:
  Mass: 1396.2
  Composition: (GalNAc)3 (GlcA)3 (S)3

Name of this glycan: (GalNAc)3 (GlcA)3 (S)3
KEGG glycan G10389

Cross-references:
  CCSD
  GlyTouCan: G05693LW
  JCGGDB: JCGG-STR015328
